Regulated entity: Cerebral_cortex_development
Type: phenotype
Organism: Homo sapiens
Identifier: SIGNOR-PH66

Curated causal relations that act on it:
PAFAH1B1 (Platelet-activating factor acetylhydrolase IB subunit beta) up-regulates Cerebral_cortex_development (phenotype) (indirect).
  Evidence (PMID 23973156; Homo sapiens): LIS1, the first gene to be identified as involved in a neuronal migration disease, is a dosage-sensitive gene whose proper levels are required for multiple aspects of cortical development. Deletions in LIS1 result in a severe brain malformation, known as lissencephaly, whereas duplications delay brain development. LIS1 affects the proliferation of progenitors, spindle orientation and interkinetic nuclear movement in the ventricular zone, as well as nucleokinesis and migration of neurons.